Nxf2 (MGI:MGI:1933192)
Organism: Mus musculus
Type: Gene Ontology causal activity model

Annotated activities:
- Nxf2 has RNA binding [sequence orthology: GO_REF:0000008]
- Nxf2 has mRNA binding [direct assay: PMID 15820316]
- Nxf2 acts causally upstream of or within RNA export from nucleus [sequence orthology: GO_REF:0000008]
- Nxf2 acts causally upstream of or within poly(A)+ mRNA export from nucleus [physical interaction: PMID 15820316]
- Nxf2 has protein binding; input Nxt1 [physical interaction: PMID 15820316]
- Nxf2 has protein binding [physical interaction: PMID 15820316]
- Nxf2 has protein binding; input Nxt2 [physical interaction: PMID 15820316]
Other statements:
- Nxf2 (located in nuclear envelope) [sequence orthology: GO_REF:0000008]
- Nxf2 (located in nucleus) [direct assay: PMID 16027110]
- poly(A)+ mRNA export from nucleus